A KEGG ortholog group

[Pathways]
* MAPK signaling pathway (map04010)
* Ras signaling pathway (map04014)
* Rap1 signaling pathway (map04015)
* Calcium signaling pathway (map04020)
* PI3K-Akt signaling pathway (map04151)
* Focal adhesion (map04510)
* Integrin signaling (map04518)
* TNF signaling pathway (map04668)
* Relaxin signaling pathway (map04926)
* AGE-RAGE signaling pathway in diabetic complications (map04933)
* Pathways in cancer (map05200)

[Diseases]
* Lymphatic malformation (H00535)

[Functional classification]
* KEGG Orthology (KO) > Brite Hierarchies > Protein families: signaling and cellular processes > Cytokines and neuropeptides
* Cytokines and neuropeptides > Cytokines > Growth factors (RTK binding)

This ortholog is vascular endothelial growth factor C/D.
KEGG ortholog K05449
Symbol: VEGFC_D

[Genes in model organisms]
* Homo sapiens (human): VEGFD, VEGFC
* Mus musculus (house mouse): Vegfd, Vegfc
* Rattus norvegicus (rat): Vegfc, Vegfd
* Danio rerio (zebrafish): vegfc, vegfd

[Cross-references]
* GO: 0005172

[References]
* Joukov V et al. A novel vascular endothelial growth factor, VEGF-C, is a ligand for the Flt4 (VEGFR-3) and KDR (VEGFR-2) receptor tyrosine kinases. EMBO J 15:290-98 (1996) PMID:8617204
* Li X and Eriksson U. Novel VEGF family members: VEGF-B, VEGF-C and VEGF-D. Int J Biochem Cell Biol 33:421-6 (2001) doi:10.1016/S1357-2725(01)00027-9
